GTPase HRas (HRAS, UniProt P01112)

Organism: Homo sapiens

Reactions it takes part in:
Son of sevenless homolog 1 => GTPase NRas + GTPase KRas + GTPase HRas
GTPase NRas + GTPase HRas + GTPase KRas => RAF proto-oncogene serine/threonine-protein kinase
SOS => GTPase HRas
GTPase HRas => RAF proto-oncogene serine/threonine-protein kinases
DPM2-KLK2-NGF-NGFR complex => GTPase HRas
GTPase HRas => RAF proto-oncogene serine/threonine-protein kinase without zinc

Regulation:
GTPase HRas activates (+) Ral guanine nucleotide dissociation stimulator
GTPase HRas activates (+) PI3K
Son of sevenless homolog 1 activates (+) GTPase HRas
GTPase HRas activates (+) RAF proto-oncogene serine/threonine-protein kinase
GTPase HRas activates (+) [RAF proto-oncogene serine/threonine-protein kinase:Phosphate]
GNB1, GNGT1 activates (+) GTPase HRas
RAS guanyl-releasing protein 1 activates (+) GTPase HRas
GTPase HRas activates (+) RAF proto-oncogene serine/threonine-protein kinase without zinc
GTPase HRas activates (+) phosphoinositide (PIK) Complex
GTPase HRas activates (+) Ras-related C3 botulinum toxin substrate 1